MUL1: pathway-derived functional interactions
Reactome functional interaction network. Organism: Homo sapiens.

MUL1 acts on [catalysis] RPS27A, UBA52, UBB, UBC.
MUL1 inhibits (-) [inhibition] CCDC22, COMMD1, CUL2, ELOB, ELOC, RBX1, VHL.
MUL1 is functionally linked, without direction, to [catalysis, inhibition] UBXN7.